Anisoles
Rattus norvegicus, Comparative Toxicogenomics Database, MeSH D000840

Interactions in context:
- UGT1A6 gene polymorphism affects the metabolism of Anisoles (PMID 9429234)
- UGT1A6 protein results in increased metabolism of Anisoles (PMID 9429234)
